A mathematical model

Component input_values
  values: AMK = 1.037, TVD = 0.000980838 L per minute, STH = 0.977181, NOD = 0.0959449 monovalent mEq per minute, KOD = 0.0804374 monovalent mEq per minute, VUD = 0.000989 L per minute

This is Guyton Model: Electrolytes (CellML model, repository biosimulations/biosimulations-physiome).

Publication: PMID 4334846

This is a CellML 1.1 version of the Electrolytes Module of the Guyton Circulation model. To run, click on "Solve using OpenCell" and all dependent files and components will be imported. To run offline, please download all files from the workspace into the same directory and open "electrolytes_parent.cellml" in OpenCell.
This CellML model has not been validated. The equations in this file may contain errors and the output from the model may not conform to the results from the MODSIM program. Due to the differences between procedural code (in this case C-code) and declarative languages (CellML), some aspects of the original model were not able to be encapsulated by the CellML model (such as the damping of variables). Work is underway to fix these omissions and validate the CellML model. We also anticipate that many of these problems will be fixed when the CellML 1.0 models are combined in a CellML 1.1 format.
Arthur Guyton (1919-2003) was an American physiologist who became famous for his 1950s experiments in which he studied the physiology of cardiac output and its relationship with the peripheral circulation. The results of these experiments challenged the conventional wisdom that it was the heart itself that controlled cardiac output. Instead Guyton demonstrated that it was the need of the body tissues for oxygen which was the real regulator of cardiac output. The "Guyton Curves" describe the relationship between right atrial pressures and cardiac output, and they form a foundation for understanding the physiology of circulation.
The Guyton model of fluid, electrolyte, and circulatory regulation is an extensive mathematical model of human circulatory physiology, capable of simulating a variety of experimental conditions, and contains a number of linked subsystems relating to circulation and its neuroendocrine control.
This is a CellML translation of the Guyton model of the regulation of the circulatory system. The complete model consists of separate modules each of which characterise a separate physiological subsystems. The Circulation Dynamics is the primary system, to which other modules/blocks are connected. The other modules characterise the dynamics of the kidney, electrolytes and cell water, thirst and drinking, hormone regulation, autonomic regulation, cardiovascular system etc, and these feedback on the central circulation model. The CellML code in these modules is based on the C code from the programme C-MODSIM created by Dr Jean-Pierre Montani.
This particular CellML model describes the extracellular and intracellular fluid electrolytes and volumes.
There are several publications referring to the Guyton model. One of these papers is cited below:
Circulation: Overall Regulation, A.C. Guyton, T.G. Coleman, and H.J. Granger, 1972, Annual Review of Physiology , 34, 13-44. PubMed ID: 4334846